RHEA:61724: a D-glucoside + NAD(+) = a 3-dehydro-D-glucoside + NADH + H(+)

Left side:
- a D-glucoside [D-glucoside]: CHEBI:35436; formula C6H11O6R, charge 0; SMILES *OC1O[C@H](CO)[C@@H](O)[C@H](O)[C@H]1O
- NAD(+) [NAD(1−)]: CHEBI:57540; formula C21H26N7O14P2, charge -1; SMILES NC(=O)c1ccc[n+]([C@@H]2O[C@H](COP(=O)([O-])OP(=O)([O-])OC[C@H]3O[C@@H](n4cnc5c(N)ncnc54)[C@H](O)[C@@H]3O)[C@@H](O)[C@H]2O)c1
Right side:
- a 3-dehydro-D-glucoside [3-dehydro-D-glucoside]: CHEBI:145017; formula C6H9O6R, charge 0; SMILES *OC1O[C@H](CO)[C@@H](O)C(=O)[C@H]1O
- NADH [NADH(2−)]: CHEBI:57945; formula C21H27N7O14P2, charge -2; SMILES NC(=O)C1=CN([C@@H]2O[C@H](COP(=O)([O-])OP(=O)([O-])OC[C@H]3O[C@@H](n4cnc5c(N)ncnc54)[C@H](O)[C@@H]3O)[C@@H](O)[C@H]2O)C=CC1
- H(+) [hydron]: CHEBI:15378; formula H, charge 1; SMILES [H+]
Reaction SMILES (left to right): *OC1O[C@H](CO)[C@@H](O)[C@H](O)[C@H]1O.NC(=O)C1=CC=C[N+]([C@@H]2O[C@H](COP(=O)([O-])OP(=O)([O-])OC[C@H]3O[C@@H](N4C=NC5=C4N=CN=C5N)[C@H](O)[C@@H]3O)[C@@H](O)[C@H]2O)=C1>>*OC1O[C@H](CO)[C@@H](O)C(=O)[C@H]1O.NC(=O)C1=CN([C@@H]2O[C@H](COP(=O)([O-])OP(=O)([O-])OC[C@H]3O[C@@H](N4C=NC5=C4N=CN=C5N)[C@H](O)[C@@H]3O)[C@@H](O)[C@H]2O)C=CC1.[H+]
Status: approved, chemically balanced.
Cross-references: EcoCyc RXN-20682; MetaCyc RXN-20682

Enzymes curated in Swiss-Prot (1 proteins, 1 organisms):
- Escherichia coli (strain K12): ycjS, D-glucoside 3-dehydrogenase (P77503; experimental; PMID:30742415)

Literature: PMID:30742415
